Organism: Ectopseudomonas mendocina (strain ymp) (Pseudomonas mendocina)

Sub-pathway: L-glutamate 5-semialdehyde from L-glutamate
Step 1 of 2: Glutamate 5-kinase, gene proB (Pmen_3679), UniProt A4XYL1, EC 2.7.2.11
  L-glutamate + ATP = L-glutamyl 5-phosphate + ADP [RHEA:14877]
  Location: Cytoplasm
  Evidence for the pathway: by sequence model
Step 2 of 2: Gamma-glutamyl phosphate reductase, gene proA (Pmen_3802), UniProt A4XYY4, EC 1.2.1.41
  L-glutamate 5-semialdehyde + phosphate + NADP(+) = L-glutamyl 5-phosphate + NADPH + H(+) [RHEA:19541]
  Location: Cytoplasm
  Function: Catalyzes the NADPH-dependent reduction of L-glutamate 5-phosphate into L-glutamate 5-semialdehyde and phosphate. The product spontaneously undergoes cyclization to form 1-pyrroline-5-carboxylate.
  Evidence for the pathway: by sequence model

Pathway: L-proline biosynthesis (amino-acid biosynthesis) in Ectopseudomonas mendocina (strain ymp) (Pseudomonas mendocina).
